MNXR102986: Phospholipase A1 (phosphatidylglycerol, n-C18:0) (periplasm)

Reaction: octadecanoate + 2-Acyl-sn-glycero-3-phosphoglycerol (n-C18:0) = distearoyl phosphatidylglycerol + H2O
Not balanced or not checked.
Compounds:
- octadecanoate (MNXM236; chebi:25629), C18H35O2, charge -1, SMILES CCCCCCCCCCCCCCCCCC(=O)[O-]
- 2-Acyl-sn-glycero-3-phosphoglycerol (n-C18:0) (MNXM729358; biggM:2agpg180)
- distearoyl phosphatidylglycerol (MNXM737492; chebi:61056), C42H83O10P, charge 0, SMILES CCCCCCCCCCCCCCCCCC(=O)OCC(COP(=O)(O)OCC(O)CO)OC(=O)CCCCCCCCCCCCCCCCC
- H2O (WATER; mnx:WATER), H2O, charge 0, SMILES [H]O[H]

The same reaction in each source database:
- BiGG PLIPA1G180pp (Phospholipase A1 (phosphatidylglycerol, n-C18:0) (periplasm)): 2-Acyl-sn-glycero-3-phosphoglycerol (n-C18:0) + H+ + Octadecanoate (n-C18:0) = H2O H2O + Phosphatidylglycerol (dioctadecanoyl, n-C18:0)
